pralidoxime
Lumbricus terrestris, Comparative Toxicogenomics Database, MeSH C028797

Pralidoxime results in decreased activity of protein:
- ACHE (PMID 17705652)

Interactions in context:
- pralidoxime inhibits the reaction [Dichlorvos results in increased phosphorylation of and results in decreased activity of ACHE protein] (PMID 17705652)
- pralidoxime inhibits the reaction [methylparaoxon results in increased phosphorylation of and results in decreased activity of ACHE protein] (PMID 17705652)
- pralidoxime inhibits the reaction [O,O-diethyl O-3,5,6-trichloro-2-pyridyl phosphate results in increased phosphorylation of and results in decreased activity of ACHE protein] (PMID 17705652)
